CcpA regulon
Streptococcus sanguinis SK36, RegPrecise 3

Biological process: Global catabolite repression
Effector: Fructose-1,6-bisphosphate; HPr, phosphocarrier protein
Regulator family: LacI
Regulator locus tag: SSA_1576
Regulog: CcpA - Streptococcaceae
Regulator type: Transcription factor
Size: 133 genes in 66 operons
Method: comparative genomics reconstruction; positions are relative to the first gene's start codon

Regulated operons:
Operon celX-celY-celZ
  Site: AATAAATCACTTTCAA at -66 (score 4.1)
  celX (SSA_0282): Cellobiose-specific PTS system, IIA component (EC 2.7.1.69)
  celY (SSA_0283): Cellobiose-specific PTS system, cellobiose-specific IIB component (EC 2.7.1.69)
  celZ (SSA_0284): Cellobiose-specific PTS system, IIC component (EC 2.7.1.69)
Operon idlD
  Site: CTGAAAGGGTTTACAA at -49 (score 4.4)
  idlD (SSA_0572): L-iditol 2-dehydrogenase (EC 1.1.1.14)
Operon celQ
  Site: ATGTCAACGCTTACAT at -63 (score 4.6)
  celQ (SSA_0267): Predicted cellobiose repressor, ROK family
Operon SPy0278
  Site: AAGTAAGCCCTTACTT at -64 (score 4.3)
  SPy0278 (SSA_1960): Conserved hypothetical protein
Operon fbp
  Site: ATATAAGCGTATTTTA at 8 (score 3.9)
  fbp (SSA_1056): Fructose-1,6-bisphosphatase, Bacillus type (EC 3.1.3.11)
Operon manR
  Site: ATAAAACCGCTTTCAT at -122 (score 4.8)
  manR (SSA_0052): Predicted N-acetylgalactosamine utilization transcriptional regulator ManR, GntR family
Operon SUB1370
  Site: TTGAAAGCGCTTTCGA at -64 (score 4.7)
  SUB1370 (SSA_2020): Hypothetical protein / zinc carboxypeptidase
Operon adhE
  Site: GTGAAAGTGTTTACAA at -109 (score 4)
  adhE (SSA_0068): Alcohol dehydrogenase (EC 1.1.1.1); Acetaldehyde dehydrogenase (EC 1.2.1.10)
Operon scrA-scrK
  Sites: TAGTAAACGTTTTCTG at -157 (score 4.6); ATAAAATCGCTTTCAA at -49 (score 4.8)
  scrA (SSA_0456): Sucrose-specific PTS system, IIABC component (EC 2.7.1.69)
  scrK (SSA_0457): Fructokinase (EC 2.7.1.4)
Operon glpK-glpD-glpF
  Site: AAGAAAGCGTTTTATT at -74 (score 4.8)
  glpK (SSA_1826): Glycerol kinase (EC 2.7.1.30)
  glpD (SSA_1827): Alpha-glycerophosphate oxidase (EC 1.1.3.21)
  glpF (SSA_1828): Glycerol uptake facilitator protein
Operon pepQ
  Site: TTGTAAACACTTTCAA at -97 (score 4.6)
  pepQ (SSA_1577): Xaa-Pro dipeptidase (EC 3.4.13.9)
Operon treP-treA
  Site: TTGGAATCGATTACAA at -30 (score 4.3)
  treP (SSA_1752): Trehalose-specific PTS system, IIABC components (EC 2.7.1.69)
  treA (SSA_1751): Trehalose-6-phosphate hydrolase (EC 3.2.1.93)
Operon acoA-acoB
  Site: TTGACAGTGCTTACAG at -63 (score 3.8)
  acoA (SSA_1178): Acetoin dehydrogenase E1 component alpha-subunit (EC 1.2.4.-)
  acoB (SSA_1176): Acetoin dehydrogenase E1 component beta-subunit (EC 1.2.4.-)
Operon typA
  Site: ATGAAAACATTTACAC at 33 (score 4)
  typA (SSA_0650): GTP-binding protein TypA/BipA
Operon SSA_1615
  Site: TTTGAAGCGTTTTCAT at -54 (score 4.6)
  SSA_1615: Alanine dehydrogenase (EC 1.4.1.1)
Operon pdhD-pdhA-pdhB-pdhC
  Site: AAGTAAGCGCTTACTA at -195 (score 4.8)
  pdhD (SSA_1137): Dihydrolipoamide dehydrogenase of acetoin dehydrogenase (EC 1.8.1.4)
  pdhA (SSA_1138): Acetoin dehydrogenase E1 component alpha-subunit (EC 1.2.4.-)
  pdhB (SSA_1139): Acetoin dehydrogenase E1 component beta-subunit (EC 1.2.4.-)
  pdhC (SSA_1140): Dihydrolipoamide acetyltransferase component (E2) of acetoin dehydrogenase complex (EC 2.3.1.-)
Operon arcR
  Sites: TTGTAAGCGGATTTAT at -53 (score 4.1); ATAAAAGGGTTATCAT at -14 (score 4.1)
  arcR (SSA_0736): Arginine catabolism (ADI pathway) transcriptional regulator ArcR, Crp-Fnr family
Operon pfk-pyk
  Site: ATGAAAACGATTTTTC at -105 (score 4)
  pfk (SSA_0847): 6-phosphofructokinase (EC 2.7.1.11)
  pyk (SSA_0848): Pyruvate kinase (EC 2.7.1.40)
Operon manL-manM-manN-manO
  Site: ATGAAAACGTTTTATA at -71 (score 4.9)
  manL (SSA_1918): PTS system, mannose-specific IIAB components
  manM (SSA_1919): PTS system, mannose-specific IIC component (EC 2.7.1.69)
  manN (SSA_1920): PTS system, mannose-specific IID component (EC 2.7.1.69)
  manO (SSA_1921): Putative regulator of the mannose operon, ManO
Operon spxB
  Site: CTTGAAGCGTTTTCAT at -73 (score 4.3)
  spxB (SSA_0391): Pyruvate oxidase (EC 1.2.3.3)
Operon pepD2
  Site: TTGGAAACGCTTGCAA at -86 (score 4.5)
  pepD2 (SSA_1593): Dipeptidase (EC 3.4.-.-)
Operon ldh
  Site: GTAAAAACGTTTACAT at -114 (score 4.3)
  ldh (SSA_1221): L-lactate dehydrogenase (EC 1.1.1.27)
Operon yjbM-ppnK-yjbO
  Site: TTGAAAGCGATTTATG at -74 (score 4.3)
  yjbM (SSA_1210): GTP pyrophosphokinase (EC 2.7.6.5)
  ppnK (SSA_1209): Predicted inorganic polyphosphate/ATP-NAD kinase
  yjbO (SSA_1208): Similar to ribosomal large subunit pseudouridine synthase D, Bacillus subtilis YjbO type
Operon acuB
  Site: TTGGAAGCGTTTGAAA at -78 (score 4.1)
  acuB (SSA_1724): Acetoin utilization protein AcuB
Operon arcD-arcT
  Site: AAGTAAGCGTTTTCTT at -80 (score 5)
  arcD (SSA_0740): Arginine/ornithine antiporter
  arcT (SSA_0741): Xaa-His dipeptidase (EC 3.4.13.3)
Operon ptsG-rgfB
  Sites: ATGCAATCGTTTTCGT at -193 (score 4); ATAAAAGCCTTTACAA at -103 (score 4.4); ATGCAAACGATTTCAC at -54 (score 4.1)
  ptsG (SSA_1809): PTS system glucose-specific EIICBA component (EC 2.7.1.69)
  rgfB (SSA_1808): Exodeoxyribonuclease III (EC 3.1.11.2)
Operon ccpA
  Site: TTGAAAGTGTTTACAA at -81 (score 4.6)
  ccpA (SSA_1576): Carbon catabolism global transcriptional regulator CcpA, LacI family
Operon treR
  Site: TTGTAATCGATTCCAA at -104 (score 4.3)
  treR (SSA_1753): Trehalose utilization transcriptional regulator TreR, GntR family
Operon gpmA
  Site: ACAAAAGCGCTTTCTT at -126 (score 4.2)
  gpmA (SSA_0688): 2,3-bisphosphoglycerate-dependent phosphoglycerate (EC 5.4.2.1)
Operon atpE-atpB-atpF-atpH-atpA-atpG-atpD-atpC
  Sites: TTTTAATCGCTTTCTT at -194 (score 4.5); CAAAAAACGCTTACAA at -95 (score 4.4)
  atpE (SSA_0782): ATP synthase C chain (EC 3.6.3.14)
  atpB (SSA_0783): ATP synthase A chain (EC 3.6.3.14)
  atpF (SSA_0784): ATP synthase B chain (EC 3.6.3.14)
  atpH (SSA_0785): ATP synthase delta chain (EC 3.6.3.14)
  atpA (SSA_0786): ATP synthase alpha chain (EC 3.6.3.14)
  atpG (SSA_0787): ATP synthase gamma chain (EC 3.6.3.14)
  atpD (SSA_0788): ATP synthase beta chain (EC 3.6.3.14)
  atpC (SSA_0789): ATP synthase epsilon chain (EC 3.6.3.14)
Operon lrgA-lrgB
  Site: ATGTAAAGGTTTTAAT at -83 (score 4.4)
  lrgA (SSA_0842): Antiholin-like protein LrgA
  lrgB (SSA_0843): LrgA-associated membrane protein LrgB
Operon malE-malF-malG
  Sites: AATAAAGCGCTTTCTA at -200 (score 4.8); TTGCAAACGGTTGCAT at -54 (score 4.2)
  malE (SSA_1298): Maltose/maltodextrin ABC transporter, substrate-binding protein
  malF (SSA_1299): Maltose/maltodextrin ABC transporter, permease protein 1
  malG (SSA_1300): Maltose/maltodextrin ABC transporter, permease protein 2
Operon dhaK-dhaL-dhaM
  Site: ATGATAGCGCTTTCTT at -69 (score 4.9)
  dhaK (SSA_0049): Phosphoenolpyruvate-dihydroxyacetone phosphotransferase (EC 2.7.1.121), dihydroxyacetone binding subunit DhaK
  dhaL (SSA_0050): Phosphoenolpyruvate-dihydroxyacetone phosphotransferase (EC 2.7.1.121), ADP-binding subunit DhaL
  dhaM (SSA_0051): Phosphoenolpyruvate-dihydroxyacetone phosphotransferase (EC 2.7.1.121), subunit DhaM; DHA-specific IIA component
Operon bgaC-agaB-agaC-agaD-agaE
  Site: ATGAAAGCGGTTTTAT at -33 (score 4.8)
  bgaC (SSA_0053): Beta-galactosidase (EC 3.2.1.23)
  agaB (SSA_0054): Predicted galactosamine-specific PTS, EIIB component (EC 2.7.1.69)
  agaC (SSA_0055): Predicted galactosamine-specific PTS, EIIC component (EC 2.7.1.69)
  agaD (SSA_0056): Predicted galactosamine-specific PTS, EIID component (EC 2.7.1.69)
  agaE (SSA_0057): Predicted galactosamine-specific PTS, EIIA component (EC 2.7.1.69)
Operon raiA
  Site: ATGAAAGCGTTATAAT at -60 (score 4.7)
  raiA (SSA_1834): Ribosome-associated protein Y
Operon livJ-livH-livM-livG-livF
  Site: AAGAAAACGTTATCAT at -108 (score 4.9)
  livJ (SSA_1729): Branched-chain amino acid ABC transporter, substrate-binding protein
  livH (SSA_1728): Branched-chain amino acid ABC transporter, permease protein 1
  livM (SSA_1727): Branched-chain amino acid ABC transporter, permease protein 2
  livG (SSA_1726): Branched-chain amino acid ABC transporter, ATP-binding protein 1
  livF (SSA_1725): Branched-chain amino acid ABC transporter, ATP-binding protein 2
Operon pgm
  Site: ATTTCATCGTTTTCTA at -137 (score 4)
  pgm (SSA_1204): Phosphoglucomutase (EC 5.4.2.2)
Operon adhB1
  Site: TTGTAAACGTTTCCTA at -78 (score 4.6)
  adhB1 (SSA_1917): Alcohol dehydrogenase (EC 1.1.1.1)
Operon pulA
  Sites: TTGAAAGCCTTTACAA at -99 (score 4.7); CAGAAAACGTTTGCAT at -56 (score 4.5)
  pulA (SSA_0453): Pullulanase (EC 3.2.1.41)
Operon glgB-glgC-glgD-glgA
  Site: TAGAAAACGCTTACAA at -32 (score 5.1)
  glgB (SSA_0775): 1,4-alpha-glucan (glycogen) branching enzyme, GH-13-type (EC 2.4.1.18)
  glgC (SSA_0776): Glucose-1-phosphate adenylyltransferase (EC 2.7.7.27)
  glgD (SSA_0777): Glucose-1-phosphate adenylyltransferase (EC 2.7.7.27)
  glgA (SSA_0778): Glycogen synthase, ADP-glucose transglucosylase (EC 2.4.1.21)
Operon yjbK
  Site: CATAAATCGCTTTCAA at -31 (score 4.3)
  yjbK (SSA_1211): Adenylate cyclase
Operon pabB
  Sites: ATTTATTCGATTTCAT at -147 (score 4); ATAAATCCGTTTTCAT at -44 (score 4.3)
  pabB (SSA_0413): Para-aminobenzoate synthase component I (EC 4.1.3.-); Anthranilate/para-aminobenzoate synthases component I/ Chorismate binding enzyme, putative
Operon naoX
  Site: TTGTAAACGCTCACAG at -66 (score 4.2)
  naoX (SSA_1127): Predicted NADH oxidase
Operon ptsH-ptsI
  Site: TTGAAAAAGATTTCAA at -90 (score 4.4)
  ptsH (SSA_0772): Phosphotransferase system, HPr-related protein
  ptsI (SSA_0773): Phosphoenolpyruvate-protein kinase, PTS system component (EC 2.7.3.9)
Operon pgi
  Sites: TTGGAAGCGTTTTAAA at -52 (score 4.6); ATGAAAGCGATATGAT at -11 (score 4.1)
  pgi (SSA_2183): Glucose-6-phosphate isomerase (EC 5.3.1.9)
Operon fmpA-fmpB-fmpC-fmpD-fmpE
  Site: ATGAAACCGATTACAA at -103 (score 4.7)
  fmpA (SSA_0219): Predicted mannose specific PTS system, IIA component
  fmpB (SSA_0220): Predicted mannose specific PTS system, IIB component
  fmpC (SSA_0221): Predicted mannose specific PTS system, IIC component
  fmpD (SSA_0222): Predicted mannose specific PTS system, IID component
  fmpE (SSA_0224): Predicted mannose specific PTS system, putative EII component
Operon scrB-scrR
  Sites: TTGAAAGCGATTTTAT at -161 (score 4.8); CAGAAAACGTTTACTA at -53 (score 4.6)
  scrB (SSA_0455): Sucrose-6-phosphate hydrolase (EC 3.2.1.26)
  scrR (SSA_0454): Sucrose operon repressor ScrR, LacI family
Operon pflA
  Site: TATAAAACGTTTTCAG at -33 (score 4.6)
  pflA (SSA_1749): Pyruvate formate-lyase activating enzyme (EC 1.97.1.4)
Operon msmR
  Site: ATGAAATCGCTTCCTA at -26 (score 4.5)
  msmR (SSA_1001): MSM (multiple sugar metabolism) operon regulatory protein
Operon hppG
  Site: ATTGAAGCGTTTACAT at -71 (score 4.5)
  hppG (SSA_1949): Oligopeptide ABC transporter, periplasmic oligopeptide-binding protein OppA (TC 3.A.1.5.1)
Operon agaL-msmE-msmF-msmG
  Site: TAGGAAGCGATTTCAT at -50 (score 4.5)
  agaL (SSA_1002): Alpha-galactosidase (EC 3.2.1.22)
  msmE (SSA_1003): Multiple sugar ABC transporter, substrate-binding protein
  msmF (SSA_1004): Multiple sugar ABC transporter, permease protein 2
  msmG (SSA_1005): Multiple sugar ABC transporter, permease protein 1
Operon SSA_0243
  Site: ATGATAGCGTTTTAAT at -61 (score 4.7)
  SSA_0243: 2',3'-cyclic-nucleotide 2'-phosphodiesterase (EC 3.1.4.16)
Operon galK-galT
  Site: AAGAAAACGATTACAA at -48 (score 4.8)
  galK (SSA_1008): Galactokinase (EC 2.7.1.6)
  galT (SSA_1009): Galactose-1-phosphate uridylyltransferase (EC 2.7.7.10)
Operon nanE-msmK-yjgK-nanU-nanV-nanW-yjhC-nanA-nanK
  Site: TTGAAAGCGCTTTAAA at -181 (score 5.1)
  nanE (SSA_0071): N-acetylmannosamine-6-phosphate 2-epimerase (EC 5.1.3.9)
  msmK (SSA_0072): Multiple sugar ABC transporter, ATP-binding protein
  yjgK (SSA_0073): Conserved hypothetical protein
  nanU (SSA_0074): N-acetylneuraminate ABC transporter, substrate-binding protein
  nanV (SSA_0075): N-acetylneuraminate ABC transporter, permease protein 1
  nanW (SSA_0076): N-acetylneuraminate ABC transporter, permease protein 2
  yjhC (SSA_0077): Predicted oxidoreductase (EC 1.1.1.-)
  nanA (SSA_0078): N-acetylneuraminate lyase (EC 4.1.3.3)
  nanK (SSA_0079): N-acetylmannosamine kinase (EC 2.7.1.60)
Operon nanR
  Site: TTGCAAACGGTTTATT at -159 (score 4.1)
  nanR (SSA_0081): Sialic acid utilization transcriptional regulator NanR, RpiR family
Operon sgaT-sgaB-sgaC-sgaH-sgaU-sgaE
  Site: TTGTTATCGCTTTCAA at -70 (score 4.6)
  sgaT (SSA_2093): Ascorbate-specific PTS system, IIC component
  sgaB (SSA_2092): Ascorbate-specific PTS system, IIB component (EC 2.7.1.69)
  sgaC (SSA_2091): Ascorbate-specific PTS system, IIA component (EC 2.7.1.-)
  sgaH (SSA_2090): 3-keto-L-gulonate 6-phosphate decarboxylase (EC 4.1.1.85)
  sgaU (SSA_2089): L-xylulose 5-phosphate 3-epimerase (EC 5.1.3.-)
  sgaE (SSA_2088): L-ribulose-5-phosphate 4-epimerase (EC 5.1.3.4)
Operon ascB
  Site: AAGAAAAGGTTTACAT at -69 (score 4.6)
  ascB (SSA_0395): 6-phospho-beta-glucosidase (EC 3.2.1.86)
Operon eno
  Site: TTGGAATCGTTTTCTT at -125 (score 4.5)
  eno (SSA_0886): Enolase (EC 4.2.1.11)
Operon yuel
  Site: AAGAAAACGATTCCAA at -99 (score 4.5)
  yuel (SSA_0885): Conserved hypothetical protein
Operon hex
  Site: ATGTAAACGTTTACAA at -62 (score 5.1)
  hex (SSA_1065): Beta-hexosaminidase
Operon yrhG
  Site: TAGAAAACGCTATCAA at -71 (score 4.8)
  yrhG (SSA_1098): Predicted permease
Operon ackA
  Sites: TTGAAAACGCTTAAAG at -26 (score 4.6); TCGAAAACGATTTCTA at 3 (score 4.3)
  ackA (SSA_0192): Acetate kinase (EC 2.7.2.1)
Operon msmK
  Site: TGTAAAACGTTTTCAA at -51 (score 4.5)
  msmK (SSA_2040): Multiple sugar ABC transporter, ATP-binding protein
Operon rpiA-deoB-punA
  Site: AAGAAAACACTTTCAT at -66 (score 4.7)
  rpiA (SSA_1261): Ribose 5-phosphate isomerase A (EC 5.3.1.6)
  deoB (SSA_1260): Phosphopentomutase (EC 5.4.2.7)
  punA (SSA_1259): Purine nucleoside phosphorylase (EC 2.4.2.1)
Operon arcA-arcB
  Site: AAGAAAACGCTTTAAA at -169 (score 4.9)
  arcA (SSA_0737): Arginine deiminase (EC 3.5.3.6)
  arcB (SSA_0738): Ornithine carbamoyltransferase (EC 2.1.3.3)
Operon coaA
  Site: TGTAAATCGTTTTCAT at -64 (score 4.3)
  coaA (SSA_1033): Pantothenate kinase (EC 2.7.1.33)
